NDST3 (Homo sapiens): relations recorded in Comparative Toxicogenomics Database

NDST3 is affected by Aflatoxin B2 alpha [PMID 30157460]; Arsenic Trioxide [PMID 26705709]; aflatoxin B1 [PMID 27153756]; benzo[e]pyrene [PMID 30157460]; bisphenol A [PMID 31601247, 31715268]; cadmium atom [PMID 35301059]; carbamazepine [PMID 25979313]; crocidolite asbestos [PMID 29523930]; entinostat [PMID 27188386]; methapyrilene [PMID 30157460]; valproic acid [PMID 17292431, 25979313]; vorinostat [PMID 27188386].